# DEP domain containing
Organism: Homo sapiens
Source: HGNC, mainclass

Members (23):
- DEPDC1, DEPDC1B, DEPDC4, DEPDC5, DEPDC7, DEPTOR, DVL1, DVL2, DVL3, FMN2, GPR155, PIKFYVE, PLEK, PLEK2, PREX1, PREX2, RAPGEF3, RAPGEF4, RAPGEF5, RGS11, RGS6, RGS7, RGS9